Organism: Homo sapiens

Receptors in cell-cell communication lists:
ITGB1 (Integrin beta-1): listed by NicheNet v2
[this ligand] (Protocadherin alpha-5): listed by CellChatDB v2; PCDH signalling; cell-cell contact; PMID 35253643, 32694982

Ligand: PCDHA5
Protein name: Protocadherin alpha-5